2,4-DNT (cpd07891) in ModelSEED biochemistry

formula C7H6N2O4, charge 0, mass 182.0; SMILES Cc1ccc([N+](=O)[O-])cc1[N+](=O)[O-]; InChIKey RMBFBMJGBANMMK-UHFFFAOYSA-N

Synonyms: 1-methyl-2,4-dinitrobenzene; 2,4-Dinitrotoluene; 2,4-dinitro-1-methylbenzene; 2,4-dinitromethylbenzene; 2,4-dinitrotoluene; 2,4-dinitrotoluol; DNT

KEGG C11006; MetaCyc CPD-9132; ChEBI 920

Consumed in:
- 3 NADH + 3 H+ + 2,4-DNT => 2 H2O + 3 NAD + 2-Amino-4-nitrotoluene (rxn16093, EC 1.7.1.-)
- 3 NADH + 3 H+ + 2,4-DNT => 2 H2O + 3 NAD + 4-Amino-2-nitrotoluene (rxn16094, EC 1.7.1.-)
- NADH + O2 + H+ + 2,4-DNT => NAD + Nitrite + 4-Methyl-5-nitrocatechol (rxn16095, EC 1.14.12.-, 1.14.12.24)
- 3 NADPH + 3 H+ + 2,4-DNT => 2 H2O + 3 NADP + 2-Amino-4-nitrotoluene (rxn16103, EC 1.7.1.-)
- 3 NADPH + 3 H+ + 2,4-DNT => 2 H2O + 3 NADP + 4-Amino-2-nitrotoluene (rxn16104, EC 1.7.1.-)
- NADH + O2 + H+ + 2,4-DNT => NAD + Nitrite + 4-methyl-3-nitrocatechol (rxn46246)